Reaction: N-[(R)-3-Hydroxybutyryl]-6-aminohexanyl-D-leucyl-L-valyl-L-aspartyl-D-leucyl-L-leucyl-N-acetylcysteamine thioester <-> H2O + N-Acetylcysteamine + Surfactin containing 6-Aminohexanoic acid (1/2) (SABIO-RK)

Bacillus subtilis: Thiolester hydrolases (EC 3.1.2), srfAD (Q08788). Source: Characterization of the surfactin synthetase C-terminal thioesterase domain as a cyclic depsipeptide synthase (PMID 12416979).
  - N-[(R)-3-Hydroxybutyryl]-6-aminohexanyl-D-leucyl-L-valyl-L-aspartyl-D-leucyl-L-leucyl-N-acetylcysteamine thioester => Surfactin containing 6-Aminohexanoic acid (1/2) + H2O + N-Acetylcysteamine